# TRPV6
Class: voltage-gated ion channel
Family: Transient Receptor Potential channels (TRP)
Genes: human TRPV6; mouse Trpv6; rat Trpv6

Ligands:
- 2-APB (activator, potentiation, non-selective; human)
- acetaldehyde (activator, activation; pEC50 6.7; human; PMID 35705057)
- ethanol (activator, activation; pEC50 0.8; human; PMID 35705057)
- Cd2+ (channel blocker, non-selective; human)
- La3+ (channel blocker, non-selective; human)
- Mg2+ (channel blocker, non-selective; human)
- ruthenium red (channel blocker, antagonist, non-selective; pIC50 5.0; mouse; PMID 11744752)
- GSK3527497 (inhibitor, inhibition; pIC50 7.9; human; PMID 31532662)
- SOR-C13 (inhibitor, inhibition; pIC50 7.8; human; PMID 23554944)
- TRPV6 inhibitor cis-22 a (inhibitor, inhibition; pIC50 6.5; human; PMID 26457814)
- tetrahydrocannabivarin (inhibitor, inhibition; pIC50 5.1; human; PMID 30170189)